Pathway: L-methionine biosynthesis via salvage pathway
Organism: Hahella chejuensis (strain KCTC 2396)

Class: Amino-acid biosynthesis

Sub-pathway: L-methionine from S-methyl-5-thio-alpha-D-ribose 1-phosphate
Step 1 of 6: Methylthioribose-1-phosphate isomerase, gene mtnA (HCH_04355), UniProt Q2SE63, EC 5.3.1.23
  5-(methylsulfanyl)-alpha-D-ribose 1-phosphate = 5-(methylsulfanyl)-D-ribulose 1-phosphate [RHEA:19989]
  Evidence for the pathway: by sequence model
Step 2 of 6: Methylthioribulose-1-phosphate dehydratase, gene mtnB (HCH_01844), UniProt Q2SKZ2, EC 4.2.1.109
  5-(methylsulfanyl)-D-ribulose 1-phosphate = 5-methylsulfanyl-2,3-dioxopentyl phosphate + H2O [RHEA:15549]
  Cofactors: Zn(2+)
  Evidence for the pathway: by sequence model
Step 3 of 6: Enolase-phosphatase E1, gene mtnC (HCH_01846), UniProt Q2SKZ0, EC 3.1.3.77
  5-methylsulfanyl-2,3-dioxopentyl phosphate + H2O = 1,2-dihydroxy-5-(methylsulfanyl)pent-1-en-3-one + phosphate [RHEA:21700]
  Cofactors: Mg(2+)
  Function: Bifunctional enzyme that catalyzes the enolization of 2,3-diketo-5-methylthiopentyl-1-phosphate (DK-MTP-1-P) into the intermediate 2-hydroxy-3-keto-5-methylthiopentenyl-1-phosphate (HK-MTPenyl-1-P), which is then dephosphorylated to form the acireductone 1,2-dihydroxy-3-keto-5-methylthiopentene (DHK-MTPene).
  Evidence for the pathway: by sequence model
Step 4 of 6: Enolase-phosphatase E1, gene mtnC (HCH_01846), UniProt Q2SKZ0, EC 3.1.3.77
  5-methylsulfanyl-2,3-dioxopentyl phosphate + H2O = 1,2-dihydroxy-5-(methylsulfanyl)pent-1-en-3-one + phosphate [RHEA:21700]
  Cofactors: Mg(2+)
  Evidence for the pathway: by sequence model
Step 5 of 6: Acireductone dioxygenase, gene mtnD (HCH_01845), UniProt Q2SKZ1, EC 1.13.11.54, 1.13.11.53
  1,2-dihydroxy-5-(methylsulfanyl)pent-1-en-3-one + O2 = 3-(methylsulfanyl)propanoate + CO + formate + 2 H(+) [RHEA:14161]
  1,2-dihydroxy-5-(methylsulfanyl)pent-1-en-3-one + O2 = 4-methylsulfanyl-2-oxobutanoate + formate + 2 H(+) [RHEA:24504]
  Cofactors: Fe(2+), Ni(2+)
  Evidence for the pathway: by sequence model
